taurine degradation IV (PWY0-981)

Organism: Pseudomonas aeruginosa PAO1
Source: PAMDB

Proteins
Alpha-ketoglutarate-dependent taurine dioxygenase (tauD, PA3935)

Metabolites
oxygen; 2-oxoglutarate; taurine; H+; sulfite; aminoacetaldehyde; succinate; CO2